Relations of Homo sapiens IKZF4 in Comparative Toxicogenomics Database, through Pathway Commons
This database curates links between chemicals and genes. Its gene-to-gene pairs are inferred by rule, often only because both genes are linked to the same chemical, so the cited papers may not show a direct effect.

IKZF4 has its state changed by SLC10A1 [PMID 27129696, 32209977].
IKZF4 is affected by Delta(9)-tetrahydrocannabinol [PMID 29691375]; FR900359 [PMID 37730182]; Resveratrol [PMID 23557933]; atrazine [PMID 22378314]; benzo[a]pyrene [PMID 27901495]; bis(2-ethylhexyl) phthalate [PMID 31163220]; butanal [PMID 26079696]; caffeine [PMID 35688186]; crotonaldehyde [PMID 20471460]; dicrotophos [PMID 28302478]; fluorescein 5-isothiocyanate; pentanal [PMID 26079696]; valproic acid [PMID 23179753, 25979313, 28001369, 29154799].